Pathway: protein pupylation
Organism: Bifidobacterium longum subsp. infantis (strain ATCC 15697 / DSM 20088 / JCM 1222 / NCTC 11817 / S12)

Class: Protein modification

Member: Pup--protein ligase, gene pafA (Blon_2124), UniProt B7GUN9, EC 6.3.1.19
  ATP + [prokaryotic ubiquitin-like protein]-L-glutamate + [protein]-L-lysine = ADP + phosphate + N(6)-([prokaryotic ubiquitin-like protein]-gamma-L-glutamyl)-[protein]-L-lysine.
  Function: Catalyzes the covalent attachment of the prokaryotic ubiquitin-like protein modifier Pup to the proteasomal substrate proteins, thereby targeting them for proteasomal degradation. This tagging system is termed pupylation. The ligation reaction involves the side-chain carboxylate of the C-terminal glutamate of Pup and the side-chain amino group of a substrate lysine.
  Evidence for the pathway: by sequence model
